MNXR183909: mycodextranase

Reaction: (2R,3R,4S,5S,6R)-2-[(2R,3R,4S,5R,6R)-3,5-Dihydroxy-2-(hydroxymethyl)-6-[(2R,3S,4R,5R)-4,5,6-trihydroxy-2-(hydroxymethyl)oxan-3-yl]oxyoxan-4-yl]oxy-6-(hydroxymethyl)oxane-3,4,5-triol + nigerose = Nigerans + H2O
Not balanced or not checked.
Compounds:
- (2R,3R,4S,5S,6R)-2-[(2R,3R,4S,5R,6R)-3,5-Dihydroxy-2-(hydroxymethyl)-6-[(2R,3S,4R,5R)-4,5,6-trihydroxy-2-(hydroxymethyl)oxan-3-yl]oxyoxan-4-yl]oxy-6-(hydroxymethyl)oxane-3,4,5-triol (MNXM14798; chebi:151047), C18H32O16, charge 0, SMILES OC[C@H]1O[C@H](O[C@@H]2[C@@H](O)[C@@H](O[C@H]3[C@H](O)[C@@H](O)C(O)O[C@@H]3CO)O[C@H](CO)[C@H]2O)[C@H](O)[C@@H](O)[C@@H]1O
- nigerose (MNXM2409; chebi:7570), C12H22O11, charge 0, SMILES OC[C@H]1O[C@H](O[C@H]2[C@H](O)[C@@H](CO)OC(O)[C@@H]2O)[C@H](O)[C@@H](O)[C@@H]1O
- Nigerans (MNXM732216; seedM:cpd27669), C18H30O16*2, charge 0, SMILES [*]O[C@H]1O[C@H](CO)[C@@H](O)[C@H](O[C@H]2O[C@H](CO)[C@@H](O[C@H]3O[C@H](CO)[C@@H](O)[C@H](O[*])[C@H]3O)[C@H](O)[C@H]2O)[C@H]1O
- H2O (WATER; mnx:WATER), H2O, charge 0, SMILES [H]O[H]
EC numbers: 3.2.1.61 (mycodextranase)

The same reaction in each source database:
- ModelSEED rxn41200: H2O + Nigerans = Nigerose + 4-alpha-D-nigerosylglucose
